Organism: Saccharomyces cerevisiae S288C
EC: 2.5.1.39
Location: Mitochondrion inner membrane; Multi-pass membrane protein
General function: Involved in prenyltransferase activity
Specific function: Catalyzes the prenylation of para-hydroxybenzoate (PHB) with an all-trans polyprenyl group. Mediates the second step in the final reaction sequence of coenzyme Q (CoQ) biosynthesis, which is the condensation of the polyisoprenoid side chain with PHB

Reactions
hexaprenyl diphosphate + 4-Hydroxybenzoic acid => Pyrophosphate + 3-Hexaprenyl-4-hydroxybenzoic acid

Metabolites
Pyrophosphate; 3-Hexaprenyl-4-hydroxybenzoic acid; 4-Hydroxybenzoic acid; nonaprenyl 4-hydroxybenzoate; hexaprenyl diphosphate; decaprenyl diphosphate; all-trans-nonaprenyl diphosphate

Gene Ontology
Component: cell part; membrane part; intrinsic to membrane; integral to membrane
Function: catalytic activity; transferase activity; transferase activity, transferring alkyl or aryl (other than methyl) groups; prenyltransferase activity
Process: metabolic process; biosynthetic process

References
PMID 1740455, PMID 9169873, PMID 17322287, PMID 18407956

Protein: Para-hydroxybenzoate--polyprenyltransferase, mitochondrial (COQ2, YNR041C, UniProt P32378); also called PHB:polyprenyltransferase